Curated chemical-gene interactions, Comparative Toxicogenomics Database
Organism: organism not stated

The compound results in decreased activity of protein:
- SLC22A2 (PMID 37057715)

Compound: pectolinarigenin (MeSH C528671)
